Text mining of the figure suggests these Homo sapiens genes: CDH1, L1CAM, CTNNB1, CRB1, ESAM, ASIP, PATJ

Caption: The paracellular pathway in vertebrates and insects. Vertebrate tight junctions and invertebrate septate junctions share in common a structural organization that includes 1) transmembrane spanning proteins that reach into the extracellular space of the junction, and 2) intracellular scaffolding and regulatory proteins that anchor the transmembrane proteins to the cytoskeleton. A, the paracellular pathway in vertebrate epithelia: LIS, lateral interstitial space; AJ, adherens junction; TJ, tight junction; B, the paracellular pathway in invertebrate epithelia SJ, septate junction; SAR, subapical region. See also for electron micrographs of the septate junction in Aedes Malpighian tubules. Gap junctions and desmosomes are omitted altogether. Adopted from (, ).
Paper: Transcellular and Paracellular Pathways of Transepithelial Fluid Secretion in Malpighian (renal) Tubules of the Yellow Fever Mosquito Aedes aegypti. Klaus W. Beyenbach, et al. Acta Physiol (Oxf). ;202(3):387-407. PMC3032036, Fig. 10
Pathway figure: The paracellular pathway in vertebrates and insects
